Ortholog: DNA-directed RNA polymerase II subunit GRINL1A
KEGG ortholog K21987
Symbol: POLR2M, GRINL1A

[Pathways]
RNA polymerase (map03020)
Nucleotide excision repair (map03420)

[Functional classification]
KEGG Orthology (KO) > Brite Hierarchies > Protein families: genetic information processing > Transcription machinery
Transcription machinery > Eukaryotic type > RNA polymerase II system > RNA polymerase II > Pol II specific subunits
RNA polymerases [br01611.html] > RNA polymerases in prokaryotes and eukaryotes

[Genes in model organisms]
Homo sapiens (human): POLR2M
Mus musculus (house mouse): Polr2m
Drosophila melanogaster (fruit fly): Polr2M
Rattus norvegicus (rat): 134483117, 134483124, 134483125, 134483147, 134483148, 134483149, 134483161, 134483171, 134483182, 134483184, 134483213, 134483217, 134483230, 134483254, 134483256, 134483257, 134483258, 134483481, 134483489, 134483490, 134483577, 134483586, 134483598, 134483601, Polr2m
Danio rerio (zebrafish): polr2m

[References]
Roginski RS et al. The human GRINL1A gene defines a complex transcription unit, an unusual form of gene organization in eukaryotes. Genomics 84:265-76 (2004) doi:10.1016/j.ygeno.2004.04.004
Hu X et al. A Mediator-responsive form of metazoan RNA polymerase II. Proc Natl Acad Sci U S A 103:9506-11 (2006) doi:10.1073/pnas.0603702103
